Type: complex
Organism: Homo sapiens

Targets:
- [this complex] up-regulates the activity of HLA-DRA by binding. PMID 11864610
- [this complex] up-regulates the activity of HLA-DRB1 by binding. PMID 8764069

Regulator: EBV gH:gL:gp42
Identifier: SIGNOR-C403
Members: BZLF2, gL, gH